A KEGG ortholog group

Pathways
  ABC transporters (map02010)

Functional classification
  KEGG Orthology (KO) > Brite Hierarchies > Protein families: signaling and cellular processes > Transporters
  Transporters > ABC transporters, prokaryotic type > Saccharide, polyol, and lipid transporters > Trehalose/maltose transporter

The ortholog described above: trehalose/maltose transport system permease protein
KEGG ortholog K10238
Symbol: thuG, sugB

Genes in model organisms
  Mycobacterium tuberculosis H37Rv: sugB

Cross-references
  COG: COG0395
  TC: 3.A.1.1

References
  Schneider E. ABC transporters catalyzing carbohydrate uptake. Res Microbiol 152:303-10 (2001) doi:10.1016/S0923-2508(01)01201-3
  Jensen JB et al. Redundancy in periplasmic binding protein-dependent transport systems for trehalose, sucrose, and maltose in Sinorhizobium meliloti. J Bacteriol 184:2978-86 (2002) doi:10.1128/JB.184.11.2978-2986.2002
  Kalscheuer R et al. Trehalose-recycling ABC transporter LpqY-SugA-SugB-SugC is essential for virulence of Mycobacterium tuberculosis. Proc Natl Acad Sci U S A 107:21761-6 (2010) doi:10.1073/pnas.1014642108
